SLC16A5 (Homo sapiens): relations recorded in Comparative Toxicogenomics Database
Pathway Commons computed the links between genes from records about chemicals. Many just mean that two genes share a chemical or a treatment in the cited papers.

SLC16A5 has its expression controlled by NOG [PMID 27188386].
SLC16A5 is affected by 17beta-estradiol [PMID 22574217]; CGP 52608 [PMID 28238834]; N(alpha)-methyl-L-tryptophan [PMID 31054353]; Vanadium [PMID 19000753]; aflatoxin B1 [PMID 21641981, 23630614, 30157460]; all-trans-retinoic acid [PMID 23830798]; aristolochic acid A [PMID 33212167]; arsenite(3-) [PMID 23974009]; benzo[a]pyrene [PMID 19770486, 26238291, 27901495, 32234424, 32417428]; benzo[a]pyrene diol epoxide I [PMID 26238291]; bisphenol A [PMID 25181051, 36232920]; butan-1-ol [PMID 29432896]; calcitriol [PMID 21592394]; cisplatin [PMID 27392435]; cobalt dichloride [PMID 19376846]; copper(II) sulfate [PMID 19549813]; cyclosporin A [PMID 25562108]; dorsomorphin [PMID 27188386]; methapyrilene [PMID 30157460]; methylarsonous acid [PMID 23487506]; ozone [PMID 35430440]; phenylmercury acetate [PMID 26272509, 27188386]; rotenone [PMID 29955902]; silicon dioxide [PMID 25351596]; sunitinib [PMID 31533062].
SLC16A5 is affected by testosterone [PMID 21592394]; tris(2-butoxyethyl) phosphate [PMID 29024780]; valproic acid [PMID 17963808, 23179753, 25979313, 26272509, 27188386, 28001369 and 1 more].
SLC16A5 is in a complex with RORA.